O-Acetylcarnitine (cpd01682) in ModelSEED biochemistry

formula C9H17NO4, charge 0, mass 203.0; SMILES CC(=O)O[C@H](CC(=O)[O-])C[N+](C)(C)C; InChIKey RDHQFKQIGNGIED-MRVPVSSYSA-N

Synonyms: (-)-Acetylcarnitine; (-)-acetylcarnitine; (-)O-acetylcarnitine; (3R)-3-(acetyloxy)-4-(trimethylazaniumyl)butanoate; (R)-acetylcarnitine; (R)-Acetylcarnitine; 1-propanaminium, 2-(acetyloxy)-3-carboxy-N,N,N-trimethyl-, inner salt; O-acetyl-L-carnitine

KEGG C02571; MetaCyc O-ACETYLCARNITINE; ChEBI 57589; BiGG acrn

Formed in:
- Acetyl-CoA + Carnitine <=> CoA + O-Acetylcarnitine (rxn01726, EC 2.3.1.7)
- Carnitine [outside] + O-Acetylcarnitine [inside] <=> Carnitine [inside] + O-Acetylcarnitine [outside] (rxn09774)
- O-Acetylcarnitine [inside] <=> O-Acetylcarnitine [outside] (rxn09788)
- Acetyl-CoA + D-Carnitine <=> CoA + O-Acetylcarnitine (rxn15328, EC 2.3.1.7)
- Acetyl-CoA + Carnitine <=> CoA + O-Acetylcarnitine (rxn39338)